acetoacetic acid
Mus musculus, Comparative Toxicogenomics Database, MeSH C016635

Effects on cell and tissue processes:
- [cyanoginosin LR affects regulation of lipid metabolic process] which results in increased abundance of acetoacetic acid, in Liver (PMID 26984711)
